Curated chemical-gene interactions, Comparative Toxicogenomics Database
Organism: Homo sapiens

Interactions in context:
- the compound binds to and results in increased activity of CNR1 protein (PMID 26875756)
- the compound inhibits the reaction [3-(2-hydroxy-4-(1,1-dimethylheptyl)phenyl)-4-(3-hydroxypropyl)cyclohexanol binds to and results in increased activity of CNR1 protein] (PMID 27429655)
- the compound inhibits the reaction [[3-(2-hydroxy-4-(1,1-dimethylheptyl)phenyl)-4-(3-hydroxypropyl)cyclohexanol binds to and results in increased activity of CNR1 protein] inhibits the reaction [Colforsin results in increased chemical synthesis of Cyclic AMP]] (PMID 27429655)
- the compound inhibits the reaction [3-(2-hydroxy-4-(1,1-dimethylheptyl)phenyl)-4-(3-hydroxypropyl)cyclohexanol binds to and results in increased activity of CNR2 protein] (PMID 27429655)
- the compound inhibits the reaction [[3-(2-hydroxy-4-(1,1-dimethylheptyl)phenyl)-4-(3-hydroxypropyl)cyclohexanol binds to and results in increased activity of CNR2 protein] inhibits the reaction [Colforsin results in increased chemical synthesis of Cyclic AMP]] (PMID 27429655)

Compound: 2-(4-methoxyphenyl)-1-(1-pentyl-indol-3-yl)methanone (MeSH C000613875)
